Organism: Homo sapiens

Complexes listed under this subunit:
1. MFAP1, [this subunit] [PDB, hu.MAP, hu.MAP2, hu.MAP3; PDB:5f5s]

Subunit: PRPF38A